p-Xylene degradation pathway (EAWAG Biocatalysis/Biodegradation Database)

p-Xylene Pathway Map
Xylene is the "X" in the BTEX chemicals (Benzene, Toluene, Ethylbenzene, and Xylene) which are volatile organic compounds, common constituents of gasoline, and common groundwater contaminants. Nearly all para-xylene recovered from petroleum in the US is consumed in the manufacture of terephthalic acid (PTA), which is used in the production of polyester fiber, resin, and film. Some para-xylene is used as a solvent and in the manufacture of di-paraxylene and herbicides. United States industry consumed over 6 million pounds of para-xylene in 1995.
The metabolic enzymes in this pathway have been shown to have similar specificty for toluene, para-xylene, and meta-xylene. Davey and Gibson (1974) report that para-xylene is degraded to 4-methylcatechol by the oxidation of a methyl substituent to an alcohol group and the addition of another alcohol group. Murray and Duggleby (1972) report that 4-methylcatechol is degraded by the meta (or alpha-ketoacid) pathway, in which the aromatic ring of 4-methylcatechol is cleaved in the meta-position. Gunther and Schlosser (1994) report that 4-methylcatechol is also degraded by ortho-cleavage to 4-methylmuconolactone, a dead end-product. Rhodococcus sp. strain YU6 is able to metabolize o-xylene via direct ring oxidation and meta-cleavage (Jang et al., 2005). The m-xylene and o-xylene pathways are also included in the UM-BBD.
Organisms known to start this pathway: Pseudomonas putida; Rhodococcus sp. strain YU6.

Reactions in order from the starting compound:
1. p-Xylene + NADH + H+ + O2 => p-Methylbenzyl alcohol + NAD+ + H2O; catalysed by xylene monooxygenase (EC 1.14.13.-); rule bt0036: aromatic Methyl to primary Alcohol; reference: Shaw JP, Harayama S. Eur J Biochem (1992) 209(1): 51-61.
2. p-Xylene + O2 + 2e- + 2H+ => 3,6-Dimethylcatechol + 2e- + 2H+; catalysed by p-xylene dioxygenase (EC 1.14.-.-); via [3,6-Dimethylcyclohexa-3,5-diene-1,2-diol]; rule bt0367: vic-unsubstituted Aromatic to vic-Dihydrodihydroxyaromatic; reference: Jang JY, Kim D, Bae HW, Choi KY, Chae JC, Zylstra GJ, Kim YM, Kim E. J Microbiol (2005) 43(4): 325-30.
3. p-Methylbenzyl alcohol + NAD+ => p-Tolualdehyde + NADH + H+; catalysed by benzyl alcohol dehydrogenase (EC 1.1.1.90); rule bt0001: primary Alcohol to Aldehyde; reference: Biegert T, Altenschmidt U, Eckerskorn C, Fuchs G. Arch Microbiol (1995) 163(6): 418-23.
4. 3,6-Dimethylcatechol + O2 => 2-Hydroxy-3-methyl-6-oxohepta-2,4-dienoate + H+; catalysed by 3,6-dimethylcatechol 2,3-dioxygenase (EC 1.13.11.-); rule bt0008: vic-Dihydroxybenzenoid to extradiol ring cleavage; reference: Jang JY, Kim D, Bae HW, Choi KY, Chae JC, Zylstra GJ, Kim YM, Kim E. J Microbiol (2005) 43(4): 325-30.
5. p-Tolualdehyde + NADP+ + H2O => p-Toluate + NADPH + H+; catalysed by benzaldehyde dehydrogenase (EC 1.2.1.7); rule bt0003: Aldehyde to Carboxylate; reference: Shaw JP, Harayama S. Eur J Biochem (1990) 191(3): 705-14.
6. 2-Hydroxy-3-methyl-6-oxohepta-2,4-dienoate => Carbon Dioxide; catalysed by no enzyme named; reference: Jang JY, Kim D, Bae HW, Choi KY, Chae JC, Zylstra GJ, Kim YM, Kim E. J Microbiol (2005) 43(4): 325-30.
7. p-Toluate + NADH + O2 + H+ => 4-Methylcyclohexa-3,5-diene-1,2-cis-diol-1-carboxylic acid + NAD+; catalysed by benzoate 1,2-dioxygenase (EC 1.14.12.10); rule bt0368: 1-carboxy-2-unsubstituted Aromatic to 1-Carboxy-1,2-dihydroxy-2-hydroaromatic; reference: Walsh TA, Ballou DP, Mayer R, Que L Jr. J Biol Chem (1983) 258(23): 14422-7.
8. 4-Methylcyclohexa-3,5-diene-1,2-cis-diol-1-carboxylic acid + NAD(P)+ => 4-Methylcatechol + NAD(P)H + H+ + CO2; catalysed by 4-methylcyclohexa-3,5-diene-1,2-cis-diol-1-carboxylic acid dehydrogenase (EC 1.3.1.67); rule bt0056: 1-Carboxy-1,2-dihydroxy-2-hydrobenzenoid to Catechol derivative; reference: Whited GM, McCombie WR, Kwart LD, Gibson DT. J Bacteriol (1986) 166(3): 1028-39.
9. 4-Methylcatechol + O2 => 2-Hydroxy-5-methyl-cis,cis-muconic semialdehyde; catalysed by catechol 2,3-dioxygenase (EC 1.13.11.2); rule bt0008: vic-Dihydroxybenzenoid to extradiol ring cleavage; reference: Cerdan P, Wasserfallen A, Rekik M, Timmis KN, Harayama S. J Bacteriol (1994) 176(19): 6074-81.
10. 4-Methylcatechol + O2 => 3-Methyl-cis,cis-hexadienedioate; catalysed by catechol 1,2-dioxygenase (EC 1.13.11.1); reference: Murakami S, Kodama N, Shinke R, Aoki K. Gene (1997) 185(1): 49-54.
11. 2-Hydroxy-5-methyl-cis,cis-muconic semialdehyde + H2O => Formate + 2-Oxohex-trans-4-enoate; catalysed by 2-hydroxymuconate semialdehyde hydrolase (EC 3.7.1.9); rule bt0040: 1-Aldo/keto-2,4-diene-5-ol to Carboxylate + 1-ene-4-one; reference: Diaz E, Timmis KN. J Biol Chem (1995) 270(11): 6403-411.
12. 3-Methyl-cis,cis-hexadienedioate => 4-Methylmuconolactone; catalysed by muconate cycloisomerase (EC 5.5.1.1); rule bt0098: cis,cis-Hexadienedioate to Muconolactone derivative; reference: Helin S, Kahn PC, Guha BL, Mallows DG, Goldman A. J Mol Biol (1995) 254(5): 918-41.
13. 3-Methyl-cis,cis-hexadienedioate => 3-Methylmuconolactone; catalysed by muconate cycloisomerase (EC 5.5.1.1); reference: Powlowski JB, Dagley S. J Bacteriol (1985) 163(3): 1126-35.
14. 2-Oxohex-trans-4-enoate + H2O => 4-Hydroxy-2-oxohexanoate; catalysed by 2-oxopent-4-enoate hydratase (EC 4.2.1.80); rule bt0021: 1-Oxo 2- or 3-ene derivative to 1-Oxo-3-hydroxy derivative; reference: Harayama S, Rekik M, Ngai KL, Ornston LN. J Bacteriol (1989) 171(11): 6251-8.
15. 4-Methylmuconolactone => 3-Methylmuconolactone; catalysed by 4-methylmuconolactone methylisomerase (EC 5.4.99.14); reference: Erb RW, Timmis KN, Pieper DH. Gene (1998) 206(1): 53-62.
16. 3-Methylmuconolactone => 4-Methyl-3-oxoadipate-enol-lactone; catalysed by methylmuconolactone isomerase (EC 5.5.1.-); reference: Erb RW, Timmis KN, Pieper DH. Gene (1998) 206(1): 53-62.
17. 4-Hydroxy-2-oxohexanoate => Pyruvate + Propanal + H+; catalysed by 4-hydroxy-2-oxovalerate aldolase (EC 4.1.3.39); rule bt0043: 2-Oxo-4-hydroxycarboxylate to Aldehyde + Pyruvate; reference: Platt A, Shingler V, Taylor SC, Williams PA. Microbiology (1995) 141 ( Pt 9): 2223-33.
18. 4-Methyl-3-oxoadipate-enol-lactone + OH- => 4-Methyl-3-oxoadipate; catalysed by 4-Methyl-3-oxoadipate-enol-lactone hydrolase (EC 3.1.1.-); reference: Erb RW, Timmis KN, Pieper DH. Gene (1998) 206(1): 53-62.
19. 4-Methyl-3-oxoadipate => Carbon Dioxide; catalysed by no enzyme named; reference: Erb RW, Timmis KN, Pieper DH. Gene (1998) 206(1): 53-62.

Text map:
                             p-Xylene                             p-Xylene
                        Pseudomonas putida              Rhodococcus sp. strain YU6
                                |                                    |
                                | xylene                             | p-xylene
                                | monooxygenase                      v dioxygenase
                                |                                    |
                                v                                    v
                      p-Methylbenzyl Alcohol                3,6-Dimethylcatechol
                                |                                    |
                                | benzyl alcohol                     | 3,6-dimethylcatechol
                                | dehydrogenase                      | 2,3-dioxygenase
                                |                                    |
                                v                                    v
                          p-Tolualdehyde                    2-Hydroxy-3-methyl-
                                |                         6-oxohepta-2,4-dienoate
                                | benzaldehyde                       |
                                | dehydrogenase                      v C
                                |                                    |
                                v                                    v
                            p-Toluate                               CO2
                                |
                                | benzoate
                                | 1,2-dioxygenase
                                |
                                v
                   4-Methylcyclohexa-3,5-diene-
                  1,2-cis-diol-1-carboxylic acid
                                |
                                |
                                | 4-methylcyclohexa-3,5-diene-1,2-cis-diol-
                                | 1-carboxylic acid dehydrogenase
      from the                  |
      2-Methyl-                 v                                from the
     naphthalene ------> 4-Methylcatechol <---------------- Toluene-4-sulfonate
       Pathway            /           \                          Pathway
                         /             \
               catechol /               \ catechol
       2,3-dioxygenase /                 \ 1,2-dioxygenase
                      /                   \
                     v                     v
            2-Hydroxy-5-methyl-     3-Methyl-cis,cis-
              cis,cis-muconic       hexadienedioate
               semialdehyde                |
                     |                     |
                     | 2-hydroxymuconic    | muconate
                     | semialdehyde        | cycloisomerase
                     | hydrolase           |
                     |                     |
                     v                     v
                 2-Oxohex-          4-methylmucono-
              trans-4-enoate            lactone
                     |
                     | 2-oxopent-4-enoate
                     | hydratase
                     |
                     v
          4-Hydroxy-2-oxohexanoate <----from the Testosterone Pathway
                     |
                     |
                     | 4-hydroxy-2-oxovalerate
                     | aldolase
                     |
                     v
          Pyruvate   +   Propanal
             |               |
             |               |
             |               |
             v               v
       Intermediary     Intermediary
        Metabolism       Metabolism
          (KEGG)           (KEGG)